N-Benzyladenine (cpd08126) in ModelSEED biochemistry

formula C12H11N5, charge 0, mass 225.0; SMILES c1ccc(CNc2ncnc3[nH]cnc23)cc1; InChIKey NWBJYWHLCVSVIJ-UHFFFAOYSA-N

Synonyms: 6-Benzylaminopurine; N6-Benzyladenine; benzyladenine

KEGG C11263; MetaCyc CPD-4604

Consumed in:
- N-Benzyladenine + UDP-GLUCOSE <=> UDP + H+ + benzyladenine-7-N-glucoside (rxn23990, EC 2.4.1.-)
- UDP-glucose + N-Benzyladenine <=> UDP + H+ + benzyladenine-7-N-glucoside (rxn23991, EC 2.4.1.-)
- N-Benzyladenine + UDP-GLUCOSE <=> UDP + H+ + benzyladenine-9-N-glucoside (rxn23992, EC 2.4.1.-)
- UDP-glucose + N-Benzyladenine <=> UDP + H+ + benzyladenine-9-N-glucoside (rxn23993, EC 2.4.1.-)